YIL165C (SGD:S000001427)
GO-CAM causal activity model. Organism: Saccharomyces cerevisiae S288C.

Annotated activities:
- YIL165C has no recorded molecular function [no data found: GO_REF:0000015]
- YIL165C acts in autophagy of mitochondrion [mutant phenotype: PMID 19793921]
- YIL165C acts in macroautophagy [mutant phenotype: PMID 19793921]
Other statements:
- YIL165C has no recorded location [no data found: GO_REF:0000015]